Module: Lysine biosynthesis, succinyl-DAP pathway, aspartate => lysine
KEGG module M00016
Class: Pathway modules > Amino acid metabolism > Lysine metabolism

## Reaction steps
1. L-Aspartate => 4-Phospho-L-aspartate. ATP + L-Aspartate <=> ADP + 4-Phospho-L-aspartate (R00480, EC 2.7.2.4); catalysed by aspartate kinase (lysC, K00928), bifunctional aspartokinase / homoserine dehydrogenase 1 (thrA, K12524), bifunctional aspartokinase / homoserine dehydrogenase 2 (metL, K12525), bifunctional diaminopimelate decarboxylase / aspartate kinase (lysAC, K12526). Genes: budding yeast HOM3; Arabidopsis AK3, AK-LYS1, CARAB-AK-LYS, AK-HSDH_I, AK-HSDH_II; E. coli lysC, thrA, metL.
2. 4-Phospho-L-aspartate => L-Aspartate 4-semialdehyde. L-Aspartate 4-semialdehyde + Orthophosphate + NADP+ <=> 4-Phospho-L-aspartate + NADPH + H+ (R02291, EC 1.2.1.11); catalysed by aspartate-semialdehyde dehydrogenase (asd, K00133). Genes: budding yeast HOM2; Arabidopsis AT1G14810; E. coli asd.
3. L-Aspartate 4-semialdehyde => (2S,4S)-4-Hydroxy-2,3,4,5-tetrahydrodipicolinate. L-Aspartate 4-semialdehyde + Pyruvate <=> (2S,4S)-4-Hydroxy-2,3,4,5-tetrahydrodipicolinate + H2O (R10147, EC 4.3.3.7); catalysed by 4-hydroxy-tetrahydrodipicolinate synthase (dapA, K01714). Genes: Arabidopsis DHDPS2, DHDPS1; E. coli dapA.
4. (2S,4S)-4-Hydroxy-2,3,4,5-tetrahydrodipicolinate => 2,3,4,5-Tetrahydrodipicolinate. 2,3,4,5-Tetrahydrodipicolinate + NAD+ + H2O <=> (2S,4S)-4-Hydroxy-2,3,4,5-tetrahydrodipicolinate + NADH + H+ (R04198, EC 1.17.1.8); catalysed by 4-hydroxy-tetrahydrodipicolinate reductase (dapB, K00215). Genes: Arabidopsis AT2G44040, AT3G59890; E. coli dapB. Alternatively: 2,3,4,5-Tetrahydrodipicolinate + NADP+ + H2O <=> (2S,4S)-4-Hydroxy-2,3,4,5-tetrahydrodipicolinate + NADPH + H+ (R04199, EC 1.17.1.8); catalysed by 4-hydroxy-tetrahydrodipicolinate reductase (dapB, K00215). Genes: Arabidopsis AT2G44040, AT3G59890; E. coli dapB.
5. 2,3,4,5-Tetrahydrodipicolinate => N-Succinyl-2-L-amino-6-oxoheptanedioate. Succinyl-CoA + 2,3,4,5-Tetrahydrodipicolinate + H2O <=> CoA + N-Succinyl-2-L-amino-6-oxoheptanedioate (R04365, EC 2.3.1.117); catalysed by 2,3,4,5-tetrahydropyridine-2,6-dicarboxylate N-succinyltransferase (dapD, K00674). Genes: E. coli dapD.
6. N-Succinyl-2-L-amino-6-oxoheptanedioate => N-Succinyl-LL-2,6-diaminoheptanedioate. N-Succinyl-LL-2,6-diaminoheptanedioate + 2-Oxoglutarate <=> N-Succinyl-2-L-amino-6-oxoheptanedioate + L-Glutamate (R04475, EC 2.6.1.17); catalysed by acetylornithine/N-succinyldiaminopimelate aminotransferase (argD, K00821), N-succinyldiaminopimelate aminotransferase (dapC, K14267). Genes: E. coli argD.
7. N-Succinyl-LL-2,6-diaminoheptanedioate => LL-2,6-Diaminoheptanedioate. N-Succinyl-LL-2,6-diaminoheptanedioate + H2O <=> Succinate + LL-2,6-Diaminoheptanedioate (R02734, EC 3.5.1.18); catalysed by succinyl-diaminopimelate desuccinylase (dapE, K01439). Genes: E. coli dapE.
8. LL-2,6-Diaminoheptanedioate => meso-2,6-Diaminoheptanedioate. LL-2,6-Diaminoheptanedioate <=> meso-2,6-Diaminoheptanedioate (R02735, EC 5.1.1.7); catalysed by diaminopimelate epimerase (dapF, K01778). Genes: Arabidopsis AT3G53580; E. coli dapF.
9. meso-2,6-Diaminoheptanedioate => L-Lysine. meso-2,6-Diaminoheptanedioate <=> L-Lysine + CO2 (R00451, EC 4.1.1.20); catalysed by diaminopimelate decarboxylase (lysA, K01586), bifunctional diaminopimelate decarboxylase / aspartate kinase (lysAC, K12526). Genes: Arabidopsis AT3G14390, AT5G11880; E. coli lysA.

## Required orthologs, block by block
1. aspartate kinase (lysC, K00928) or bifunctional aspartokinase / homoserine dehydrogenase 1 (thrA, K12524) or bifunctional aspartokinase / homoserine dehydrogenase 2 (metL, K12525) or bifunctional diaminopimelate decarboxylase / aspartate kinase (lysAC, K12526)
2. aspartate-semialdehyde dehydrogenase (asd, K00133)
3. 4-hydroxy-tetrahydrodipicolinate synthase (dapA, K01714)
4. 4-hydroxy-tetrahydrodipicolinate reductase (dapB, K00215)
5. 2,3,4,5-tetrahydropyridine-2,6-dicarboxylate N-succinyltransferase (dapD, K00674)
6. acetylornithine/N-succinyldiaminopimelate aminotransferase (argD, K00821) or N-succinyldiaminopimelate aminotransferase (dapC, K14267)
7. succinyl-diaminopimelate desuccinylase (dapE, K01439)
8. diaminopimelate epimerase (dapF, K01778)
9. diaminopimelate decarboxylase (lysA, K01586) or bifunctional diaminopimelate decarboxylase / aspartate kinase (lysAC, K12526)

## Logical definition
(K00928,K12524,K12525,K12526) K00133 K01714 K00215 K00674 (K00821,K14267) K01439 K01778 (K01586,K12526)

## Organisms with the complete set
- 5138 genomes: Bacteria 5126, Other 11, Archaea 1
- Including Escherichia coli K-12 MG1655

## Pathways
- Lysine biosynthesis (map00300)
- Metabolic pathways (map01100)
- Biosynthesis of amino acids (map01230)
